metastatic breast cancer
Key event 1982, AOP-Wiki

Level of organisation: Organ
Upstream events: Increase, angiogenesis; Increased, Invasion; Increased, tumor growth; Epithelial Mesenchymal Transition
Taxa (evidence): human and other cells in culture (high), human (high)
Life stages: Adult (high)
Sex: Mixed (high)

Part of:
- Activation of the AhR leading to metastatic breast cancer (AOP 439, as adverse outcome)
- DNA damage and mutations leading to Metastatic Breast Cancer (AOP 443, as adverse outcome)

How it works:
Processs: metastasis of cancer cells Object:metastasis Process:Increased
Biological state:
Metastasis, the process by which cancer cells spread from their site of origin to distant organs or tissues, is a complex and multifaceted biological phenomenon that poses a significant challenge in cancer management. Cancer metastasis represents a critical stage in the progression of the disease, often leading to poorer patient outcomes and decreased survival rates. Understanding the molecular and cellular mechanisms underlying metastasis is crucial for developing effective therapeutic strategies to combat advanced-stage cancers.
At the biological level, metastasis involves a series of sequential steps that cancer cells must undergo to successfully disseminate and colonize distant sites within the body. These steps include local invasion of surrounding tissues by cancer cells, intravasation into nearby blood or lymphatic vessels, survival and transport through the circulation, extravasation into distant tissues, and establishment of secondary tumors through proliferation and angiogenesis. Each of these steps is regulated by a complex interplay of genetic, epigenetic, and microenvironmental factors that influence the invasive and migratory properties of cancer cells.
The metastatic process is driven by a variety of molecular alterations that confer cancer cells with the ability to invade and metastasize. Key molecular mechanisms implicated in metastasis include dysregulated signaling pathways involved in cell adhesion, motility, and invasion, as well as genetic mutations and epigenetic modifications that promote tumor progression and metastatic spread. For example, alterations in genes encoding cell adhesion molecules such as E-cadherin, integrins, and cadherins can disrupt cell-cell and cell-matrix interactions, facilitating the detachment and dissemination of cancer cells from the primary tumor site.
Furthermore, the tumor microenvironment plays a critical role in regulating the metastatic behavior of cancer cells. Stromal cells, immune cells, and extracellular matrix components within the tumor microenvironment interact dynamically with cancer cells to modulate their invasive and migratory properties. Additionally, factors such as hypoxia, inflammation, and angiogenesis contribute to the formation of a pro-metastatic niche that supports the survival and outgrowth of disseminated cancer cells at distant sites.
In summary, metastasis is a complex biological process driven by genetic, molecular, and microenvironmental factors that enable cancer cells to spread and establish secondary tumors in distant organs or tissues. Understanding the underlying mechanisms of metastasis is essential for the development of targeted therapies aimed at disrupting key molecular pathways involved in this process, ultimately improving outcomes for patients with advanced-stage cancers.
Biological compartment
Organs,Cellular
Role in general biology
Metastasis, although primarily studied in the context of cancer biology, also has relevance in general biology as it reflects fundamental biological processes such as cell migration, invasion, and tissue remodeling. Understanding these processes not only sheds light on cancer progression but also provides insights into various physiological and pathological phenomena in multicellular organisms.
1. Cell Migration: Cell migration is a fundamental process in various biological contexts, including embryonic development, wound healing, and immune responses. Metastasis involves the migration of cancer cells from the primary tumor to distant sites within the body, exploiting mechanisms similar to those used by normal cells during migration. Studying cancer metastasis can provide valuable insights into the molecular mechanisms underlying cell migration, including changes in cytoskeletal dynamics, cell adhesion, and signaling pathways that regulate cell motility.
2. Invasion and Extravasation: Cancer metastasis requires cancer cells to invade surrounding tissues, intravasate into blood or lymphatic vessels, survive in the circulation, and extravasate into distant tissues. These processes involve complex interactions between cancer cells and the surrounding microenvironment, including extracellular matrix components, immune cells, and stromal cells. Understanding the mechanisms of invasion and extravasation in cancer metastasis can provide insights into how cells navigate and interact with their microenvironment under physiological and pathological conditions.
3. Tissue Remodeling and Angiogenesis: Metastatic tumors undergo extensive tissue remodeling and angiogenesis to establish secondary growths at distant sites. This process involves the degradation of extracellular matrix components, the recruitment of blood vessels, and the formation of a supportive microenvironment for tumor growth. Similar processes occur during normal physiological events such as tissue repair and regeneration. By studying metastasis, researchers can gain insights into the molecular mechanisms underlying tissue remodeling and angiogenesis, which are critical for understanding various biological processes beyond cancer.
4. Cell-Cell and Cell-Matrix Interactions: Metastasis involves dynamic interactions between cancer cells and neighboring cells, as well as with components of the extracellular matrix. These interactions influence cell adhesion, migration, and invasion, and are mediated by various cell adhesion molecules, receptors, and signaling pathways. Understanding the mechanisms of cell-cell and cell-matrix interactions in metastasis can provide insights into how cells communicate and coordinate their behavior in different biological contexts, including embryonic development, tissue homeostasis, and disease processes.
In conclusion, while metastasis is a hallmark of cancer progression, it also reflects fundamental biological processes that are relevant in general biology. Studying metastasis not only advances our understanding of cancer biology but also provides insights into various physiological and pathological phenomena involving cell migration, invasion, tissue remodeling, and intercellular interactions.

How it is measured or detected:
| Method/ measurement reference | Reliability | Strength of evidence | Assay fit for purpose | Repeatability/ reproducibility | Direct measure
Cell line,humans,Human cell line studies | qRT-PCR,,Luciferase reporter assay ,immunoblotting,immunoprecipitation,cell invasion assay,cell migration assay, bioluminesence imaging,wound healing assay,Wound scratch & Transwell assay, Microarray,Immunofluorescence, Immunohistochemistry, | + | Strong | Yes | Yes | Yes

Taxonomic applicability:
Increased metastasis of cancerous cells is known to be highly conserved throughout evolution and is present from humans to invertebrates.

References:
1. Hanahan, D., & Weinberg, R. A. (2011). Hallmarks of cancer: the next generation. Cell, 144(5), 646-674. 2. Lambert, A. W., Pattabiraman, D. R., & Weinberg, R. A. (2017). Emerging biological principles of metastasis. Cell, 168(4), 670-691. 3. Steeg, P. S. (2016). Targeting metastasis. Nature Reviews Cancer, 16(4), 201-218. 4. Valastyan, S., & Weinberg, R. A. (2011). Tumor metastasis: molecular insights and evolving paradigms. Cell, 147(2), 275-292. 5. Massagué, J., & Obenauf, A. C. (2016). Metastatic colonization by circulating tumour cells. Nature, 529(7586), 298-306. 6. Psaila, B., & Lyden, D. (2009). The metastatic niche: adapting the foreign soil. Nature Reviews Cancer, 9(4), 285-293. 7. Leung, E. L., Fiscus, R. R., Tung, J. W., Tin, V. P., Cheng, L. C., Sihoe, A. D., ... & Wong, M. P. (2010). Non-small cell lung cancer cells expressing CD44 are enriched for stem cell-like properties. PLoS One, 5(11), e14062. 8. Joyce, J. A., & Pollard, J. W. (2009). Microenvironmental regulation of metastasis. Nature Reviews Cancer, 9(4), 239-252. 9. Chaffer, C. L., & Weinberg, R. A. (2011). A perspective on cancer cell metastasis. Science, 331(6024), 1559-1564. 10. Nguyen, D. X., Bos, P. D., & Massagué, J. (2009). Metastasis: from dissemination to organ-specific colonization. Nature Reviews Cancer, 9(4), 274-284.